Organism: Geobacillus kaustophilus HTA426
Source: RegPrecise 3
Regulator type: Transcription factor
Regulation mode: repressor
Size: 13 genes in 2 operons
Method: comparative genomics reconstruction; positions are relative to the first gene's start codon

Regulated operons:
Operon GK1899-GK1898-iolX-BH3901
  Sites: GGAAAGCGCTTGCT at -129 (score 5.1); AGAAAGCGCTTCCC at -44 (score 4.9)
  GK1899: Predicted inositol derivative dehydrogenase
  GK1898: Predicted inositol derivative dehydrogenase
  iolX (GK1897): Scyllo-inositol 2-dehydrogenase like (EC 1.1.1.-)
  BH3901 (GK1896): Inositol transport system sugar-binding protein
Operon GK1894-GK1893-iolI-iolD-iolE-iolB-iolC-iolA-iolJ
  Site: GGAAAGCGCTTGCC at -208 (score 5.3)
  GK1894: Inositol transport system ATP-binding protein
  GK1893: Inositol transport system permease protein
  iolI (GK1892): Inosose isomerase (EC 5.3.99.-)
  iolD (GK1891): 3D-(3,5/4)-trihydroxycyclohexane-1,2-dione hydrolase
  iolE (GK1890): Inosose dehydratase (EC 4.2.1.44)
  iolB (GK1889): 5-deoxy-glucuronate isomerase (EC 5.3.1.-)
  iolC (GK1888): 5-keto-2-deoxygluconokinase (EC 2.7.1.92)
  iolA (GK1887): Methylmalonate-semialdehyde dehydrogenase (EC 1.2.1.27)
  iolJ (GK1886): 5-keto-2-deoxy-D-gluconate-6 phosphate aldolase (EC 4.1.2.29)

Regulon: IolR1 regulon
Biological process: Inositol utilization
Regulator family: LacI
Regulator locus tag: GK1901
Regulog: IolR1 - Bacillales
